Organism: Homo sapiens
Type: enzyme
Location: Peripheral membrane protein; Mitochondrion inner membrane; Matrix side
General function: Involved in NADH dehydrogenase (ubiquinone) activity
Specific function: Accessory subunit of the mitochondrial membrane respiratory chain NADH dehydrogenase (Complex I), that is believed to be not involved in catalysis. Complex I functions in the transfer of electrons from NADH to the respiratory chain. The immediate electron acceptor for the enzyme is believed to be ubiquinone
Domains: NADH_ub_rd_NUML (PF10526)

Associated metabolites:
NADH; Sulfide; Fe2+; NAD; FAD; QH2; Ubiquinone-1; Ubiquinone-2

References:
PMID 15489334, PMID 12690205, PMID 12611891, PMID 9352085

Protein: NADH dehydrogenase [ubiquinone] 1 alpha subcomplex subunit 4 (gene NDUFA4, UniProt O00483, HMDBP00131, locus 7p21.3); also called CI-MLRQ, Complex I-MLRQ, NADH-ubiquinone oxidoreductase MLRQ subunit